Organism: Homo sapiens
Source: TRRUST v2
Content: regulatory links found by sentence-based text mining and checked by hand

Repressed targets (1):
- VEGFA (vascular endothelial growth factor A): PMID 22326918

Targets, direction not stated (2):
- TICAM1 (TIR domain containing adaptor molecule 1): PMID 14530355, 20047764
- CD40 (CD40 molecule): PMID 16143987

Transcription factor: TRAF6 (TNF receptor associated factor 6)
